Reaction: D-tyrosine + H2O2 = Acceptor + 2 H2O
Not balanced or not checked.

The same reaction in each source database:
- SABIO-RK: H2O2 + D-Tyrosine = 2 H2O + Oxidized donor

Names: peroxidase
EC numbers: 1.11.1.7 (peroxidase)
Source identifiers: SABIO-RK 7656
MetaNetX MNXR133410
